MNXR117108: glyceraldehyde reductase

Reaction: NAD(P) + glycerol = NAD(P)H + glyceraldehyde
Not balanced or not checked.
EC numbers: 1.1.1; 1.1.1.-

The same reaction in each source database:
- MetaCyc RXN-11709: DL-glyceraldehyde + NAD(P)H + H+ => glycerol + NAD(P)+
- ModelSEED rxn22067 (glyceraldehyde reductase; RXN-11709.c): H+ + CPD0-1551 + NADH-P-OR-NOP = Glycerol + NAD-P-OR-NOP
